iAPECO1_1312: Reactions with no subsystem
Organism: Escherichia coli APEC O1
26 reactions and 30 genes.

1. Phenylpyruvate:oxygen oxidoreductase (hydroxylating,decarboxylating), EC 1.13.11.27
   O2 + Phenylpyruvate → 2-Hydroxyphenylacetate + CO2  (cytosol)
   Genes: APECO1_RS24460

2. Cellobiose transport via PEP:Pyr PTS
   Cellobiose [extracellular space] + Phosphoenolpyruvate [periplasm] → 6-Phospho-beta-D-glucosyl-(1,4)-D-glucose [cytosol] + Pyruvate [periplasm]
   Genes: APECO1_RS08425

3. Acyl-CoA dehydrogenase (octanoyl-CoA), EC 1.3.99.3
   Nicotinamide adenine dinucleotide + Octanoyl-CoA (n-C8:0CoA) → H+ + Nicotinamide adenine dinucleotide - reduced + Trans-Oct-2-enoyl-CoA  (cytosol)
   Genes: fadE

4. Acyl-CoA dehydrogenase (tetradecanoyl-CoA), EC 1.3.99.3
   Nicotinamide adenine dinucleotide + Tetradecanoyl-CoA (n-C14:0CoA) → H+ + Nicotinamide adenine dinucleotide - reduced + Trans-Tetradec-2-enoyl-CoA  (cytosol)
   Genes: fadE

5. Acyl-CoA dehydrogenase (dodecanoyl-CoA)
   Dodecanoyl-CoA (n-C12:0CoA) + Nicotinamide adenine dinucleotide → Trans-Dodec-2-enoyl-CoA + H+ + Nicotinamide adenine dinucleotide - reduced  (cytosol)
   Genes: fadE

6. Acyl-CoA dehydrogenase (hexadecanoyl-CoA)
   Nicotinamide adenine dinucleotide + Palmitoyl-CoA (n-C16:0CoA) → H+ + Trans-Hexadec-2-enoyl-CoA + Nicotinamide adenine dinucleotide - reduced  (cytosol)
   Genes: fadE

7. Acyl-CoA dehydrogenase (decanoyl-CoA), EC 1.3.99.3
   Decanoyl-CoA (n-C10:0CoA) + Nicotinamide adenine dinucleotide → Trans-Dec-2-enoyl-CoA + H+ + Nicotinamide adenine dinucleotide - reduced  (cytosol)
   Genes: fadE

8. Acyl-CoA dehydrogenase (hexanoyl-CoA), EC 1.3.1.44
   H+ + Trans-Hex-2-enoyl-CoA + Nicotinamide adenine dinucleotide - reduced → Hexanoyl-CoA (n-C6:0CoA) + Nicotinamide adenine dinucleotide  (cytosol)
   Genes: fadE

9. URFGTT, EC 2.1.1.163, 2.1.1.201
   2-Octaprenyl-6-methoxy-1,4-benzoquinone + S-Adenosyl-L-methionine → 2-Octaprenyl-3-methyl-6-methoxy-1,4-benzoquinone + S-Adenosyl-L-homocysteine + H+  (cytosol)
   Genes: APECO1_RS21925

10. S-adenosylmethione:2-demethylmenaquinone methyltransferase
   2-Demethylmenaquinone 8 + S-Adenosyl-L-methionine → S-Adenosyl-L-homocysteine + H+ + Menaquinone 8  (cytosol)
   Genes: APECO1_RS21925

11. 2,3-dehydroadipyl-CoA hydratase, EC 4.2.1.17
   2,3-dehydroadipyl-CoA + H2O → (3S)-3-Hydroxyadipyl-CoA  (cytosol)
   Genes: APECO1_RS21985 or APECO1_RS12990

12. (S)-Malate:(acceptor) oxidoreductase, EC 1.1.5.4
   Flavin adenine dinucleotide oxidized + L-Malate → Flavin adenine dinucleotide reduced + Oxaloacetate  (cytosol)
   Genes: APECO1_RS12340

13. LPS heptose kinase II (LPS core synthesis)
   ATP + Heptosyl-phospho-heptosyl-heptosyl-kdo2-lipidA → ADP + H+ + Phospho-heptosyl-phospho-heptosyl-heptosyl-kdo2-lipidA  (cytosol)
   Genes: APECO1_RS20730

14. Diguanylate cyclase
   2 GTP → Cyclic diguanosine monophosphate + 2 Diphosphate  (cytosol)
   Genes: APECO1_RS13490 or adrA or APECO1_RS08355 or APECO1_RS09565 or APECO1_RS10435 or dosC or APECO1_RS09560 or APECO1_RS04050

15. 6 deoxy 5 ketofructose 1 phosphate synthase 2 (from fdp), EC 2.2.1.11
   D-Fructose 1,6-bisphosphate + Methylglyoxal → 6-deoxy-5-ketofructose 1-phosphate + Glyceraldehyde 3-phosphate  (cytosol)
   Genes: APECO1_RS19970

16. Glucosyltransferase II (LPS core synthesis)
   Galactosyl-glucosyl-inner core oligosaccharide lipid A + UDPglucose → Glucosyl-galactosyl-glucosyl-inner core oligosaccharide lipid A + H+ + UDP  (cytosol)
   Genes: APECO1_RS20740

17. Glucosyltransferase III (LPS core synthesis)
   Glucosyl-galactosyl-glucosyl-inner core oligosaccharide lipid A + UDPglucose → Glucosyl-glucosyl-galactosyl-glucosyl-inner core oligosaccharide lipid A + H+ + UDP  (cytosol)
   Genes: APECO1_RS20725

18. L-sorbosone dehydrogenase
   Nicotinamide adenine dinucleotide phosphate + D-Sorbitol 6-phosphate → H+ + Nicotinamide adenine dinucleotide phosphate - reduced + Sorbose 1-phosphate  (cytosol)
   Genes: APECO1_RS22930

19. N-Acetylneuraminate pyruvate-lyase, EC 2.5.1.56
   N-Acetyl-D-mannosamine + H2O + Phosphoenolpyruvate → N-Acetylneuraminate + Phosphate  (cytosol)
   Genes: APECO1_RS17170

20. CTP:N-acylneuraminate cytidylyltransferase, EC 2.7.7.43
   N-Acetylneuraminate + CTP → CMP-N-acetylneuraminate + Diphosphate  (cytosol)
   Genes: APECO1_RS17165

21. Methylmalonate-semialdehyde dehydrogenase (propanol), EC 1.2.1.87
   Coenzyme A + Nicotinamide adenine dinucleotide + Propanal → H+ + Nicotinamide adenine dinucleotide - reduced + Propanoyl-CoA  (cytosol)
   Genes: APECO1_RS23850

22. Nicotinamide ribonucleotide phosphohydrolase, EC 3.1.3.5, 3.1.3.-
   H2O + NMN → Phosphate + N Ribosylnicotinamide  (cytosol)
   Genes: APECO1_RS22490 or APECO1_RS22480 or APECO1_RS22475

23. Nicotinate D-ribonucleotide synthase (ATP), EC 2.7.1.173
   ATP + Nicotinate D-ribonucleoside → ADP + H+ + Nicotinate D-ribonucleotide  (cytosol)
   Genes: APECO1_RS22490 or APECO1_RS22480 or APECO1_RS22475

24. Arabino-3-hexulose-6-P Isomerase
   Arabino-3-hexulose-6-P → D-Fructose 6-phosphate  (cytosol)
   Genes: APECO1_RS21815

25. Pyruvate dehydrogenase (dihydrolipoamide dehydrogenase) reversible, EC 1.8.1.4
   Dihydrolipoamide C8H17NOS2 + Nicotinamide adenine dinucleotide → H+ + Lipoamide C8H15NOS2 + Nicotinamide adenine dinucleotide - reduced  (cytosol)
   Genes: APECO1_RS23170

26. 3-hydroxyisobutyryl-CoA hydrolase, EC 3.1.2.4
   (S)-3-Hydroxyisobutyryl-CoA + H2O → 3-Hydroxy-2-methylpropanoate + Coenzyme A + H+  (cytosol)
   Genes: APECO1_RS24455 or APECO1_RS23120

Genes: APECO1_RS24460, APECO1_RS08425, fadE, APECO1_RS21925, APECO1_RS21985, APECO1_RS12990, APECO1_RS12340, APECO1_RS20725, APECO1_RS20730, APECO1_RS13490, adrA, APECO1_RS08355, APECO1_RS09565, APECO1_RS10435, dosC, APECO1_RS09560, APECO1_RS04050, APECO1_RS19970, APECO1_RS20740, APECO1_RS22930, APECO1_RS17170, APECO1_RS17165, APECO1_RS23850, APECO1_RS22490, APECO1_RS22480, APECO1_RS22475, APECO1_RS21815, APECO1_RS23170, APECO1_RS24455, APECO1_RS23120